EC 3.2.1.1: alpha-amylase (BRENDA) (part 34 of 48)

pH optimum (continued):
- 8 (assay at); Halothermothrix orenii, Geobacillus thermoleovorans, Bacillus sp. (in: Bacteria), Streptomyces fragilis, Anoxybacillus sp. GXS-BL [Tan 2008, Rao 2009, Chi 2010, Nithya 2017, Liao 2019]
- 8 (isozyme Amy3); Ephestia kuehniella [Pytelkova 2009]
- 8 (native ABA, at 37°C); Bacillus sp. (in: Bacteria) [Tull 2001]
- 8 (optimum and assay at); Geobacillus thermoleovorans [Uma Maheswar Rao 2008]
- 8 (recombinant enzyme); Bacillus sp. (in: Bacteria) [Ikawa 1998]
- 8 (wild-type enzyme); Microbacterium foliorum [Roohi 2018]
- 8-11; Bacillus cereus [Homaei 2016]
- 8-8.5; Bacillus sp. (in: Bacteria) [Igarashi 1998]
- 8-9; uncultured organism, Bacillus sp. KSM-K38 [Vester 2015, Homaei 2016]
- 8-9.5; Bacillus sp. (in: Bacteria) [Hagihara 2001]
- 8.4 (muscle alpha-amylase); Ascaris suum [Zoltowska 2001]
- 8.5; Thermotoga maritima, Halorubrum xinjiangense, Thermotoga petrophila, Haloterrigena turkmenica [Ballschmiter 2006, Moshfegh 2013, Hameed 2017, Santorelli 2016]
- 9; Bacillus licheniformis, Bacillus subtilis, Euplotes focardii, Moneuplotes crassus, Sutcliffiella cohnii, Chryseobacterium taeanense, Nocardiopsis sp. B2, Streptomyces sp. D1, Bacillus sp. TS-23, Chromohalobacter sp. TVSP 101 [Krishnan 1983, Das 2004, Yang 2013, Homaei 2016]
- 9 (alpha-amylase from midgut); Glyphodes pyloalis [Yezdani 2010]
- 9 (optimal range between pH 7 and 10 with a peak at pH 9, assay at pH 6.0 and 9.0); Tecia solanivora [Valencia-Jimenez 2008b]
- 9 (remains active at very high alkaline pH (8.5-11), a characteristic that distinguishes it from most of the other alpha-amylases from bacterial sources); Streptomyces gulbargensis [Syed 2009]
- 9.5; Bacillus licheniformis, Alkalimonas amylolytica [Medda 1980, Wang 2006]
- 9.5 (isozymes Amy1 and Amy2); Ephestia kuehniella [Pytelkova 2009]
- 9.5 (strain CUMC305); Bacillus licheniformis [Kindle 1983]

pH range:
- pH profile; Bacillus amyloliquefaciens [Demirkan 2005]
- 1-6 (pH 1.0: about 70% of maximal activity, pH 6.0: about 30% of maximal activity); Bacillus sp. (in: Bacteria) [Uchino 1982]
- 1-8 (activity range, profile, overview); Saitozyma flava [Galdino 2011]
- 1.2-6 (pH 1.2: about 40% of maximal activity, pH 6.0: about 50% of maximal activity); Alicyclobacillus acidocaldarius [Schwermann 1994]
- 2-10 (the alpha-amylase exhibits optimal activity of 60 U/mg at pH 3.0 and retains high specific activity of 50 U/mg at pH 2.0. Enzyme activity declines sharply at pH values above pH 3.0, retaining only about 48-27 U/mg between pH 4.0 and 10.0, respectively); Arthrobacter agilis [Kim 2017]
- 2-5 (pH 2.0: about 60% of maximal activity, pH 5.0: about 60% of maximal activity, amylolytic activity toward starch); Sulfolobus acidocaldarius [Choi KH 2015]
- 2-5.8 (pH 2.0: about 40% of maximal activity, pH 5.8: about 35% of maximal activity); Alicyclobacillus acidocaldarius [Kanno 1986]
- 2-9 (activity range); Lactococcus lactis [Wasko 2010]
- 2.5-5 (pH 2.5: 56% of maximal activity, pH 5.0: maximal activity); Aspergillus niger [Minoda 1968]
- 2.5-6 (pH 2.5: about 25% of maximal activity, pH 6.0: about 60% of maximal activity); Moesziomyces antarcticus [De Mot 1987]
- 2.5-6.5 (pH 2.5: about 60% of maximal activity, pH 6.5: about 40% of maximal activity); Paecilomyces sp. (in: Eurotiomycetes) [Zenin 1983]
- 3-10 (activity range, mutant I157S/W193R enzyme); Bacillus licheniformis [Priyadharshini 2010b]
- 3-5.5 (pH 3.0: about 80% of maximal activity, pH 5.5: about 50% of maximal activity); Fusidium sp. [Ohno 1992]
- 3-6 (activity range); Geobacillus thermoleovorans, Bacillus acidicola [Parashar 2017]
- 3-6 (recombinant chimeric acidic alpha-amylase Ba-Gt-amy, activity range); Geobacillus thermoleovorans, Bacillus acidicola [Parashar 2016]
- 3-6.5 (pH 3: below 10%, pH 6.5: ca. 10 relativ activity, 50% of maximal activity at pH 3.5 and 5.5, 55°C); Sclerotinia sclerotiorum [Ben Abdelmalek-Khedher 2008]
- 3-7 (over 80% of maximal activity within this range); Aspergillus oryzae [Abdullah 2015]
- 3-7.5 (activity range, profile overview); Aspergillus oryzae [Bhanja Dey 2015]
- 3-7.5 (approx. 10% of maximal activity at pH 3.0, approx. 40% of maximal activity at pH 7.0); Lacticaseibacillus manihotivorans [Aguilar 2000]
- 3-8.5 (activity range, profile overview); Bifidobacterium longum [Lee 2016]
- 3-9 (activity range, profile overview); Aspergillus flavus [Karim 2018]
- 3.5-6 (pH 3.5: about 55% of maximal activity, pH 6: about 50% of maximal activity); Apis mellifera [Babacan 2007]
- 3.5-6 (pH 3.5: about 70% of maximal activity, pH 6.0: about 80% of maximal activity); Thermoactinomyces vulgaris [Shimizu 1978]
- 3.5-6.5 (approx. 40% of maximal activity at pH 3.5, approx. 60% of maximal activity at pH 6.5); Lactobacillus amylovorus [Rodriguez Sanoja 2000]
- 3.5-7 (about 40% of maximal activity at pH 3.5 and at pH 7.0); Clostridium butyricum [Tanaka 1987]
- 3.5-7 (pH 3.5: about 40% of maximal activity, pH 7.0: about 45% of maximal activity); Hyphopichia burtonii [Takeuchi 2006]
- 3.5-7 (pH 3.5: about 50% of maximal activity, pH 7.0: about 70% of maximal activity, mutant enzyme L134R/S320A); Bacillus subtilis [Liu 2008a]
- 3.5-7 (pH 3.5: about 70% of maximal activity, pH 7.0: about 40% of maximal activity); Calvatia gigantea [Kekos 1983]
- 3.5-7.5 (pH 3.5: about 70% of maximal activity, pH 7.5: about 40% of maximal activity); Pyrococcus furiosus [Jorgensen 1997]
- 3.5-9 (approx. 30% of maximal activity at pH 3.5, approx. 20% of maximal activity at pH 9.0); Tulipa gesneriana [Ranwala 2000]
- 3.5-9.5 (pH 3.5: ca. 45% relative activity, pH 9.5: ca. 30% relative activity, high activity in the range from pH 5.5 to 8.5); Haliotis discus discus [Nikapitiya 2009]
- 3.9-7 (activity range); Saccharomycopsis fibuligera [Hostinova 2010]
- 4-10 (about 15% of maximal activity at pH 4.0, 75% at pH 8.0, and 70% at pH 10.0, profile overview); Bacillus licheniformis [Wu 2018]
- 4-10 (activity range, profile overview); Geobacillus sp. K1C [Sudan 2018]
- 4-10 (activity range, wild-type enzyme); Bacillus licheniformis [Priyadharshini 2010b]
- 4-10 (over 50% of maximal activity within this range, profile overview); Bacillus sp. dsh19-1 [Dou 2018]
- 4-10 (pH 4.0, 5.0, 6.0, 7.0, 8.0, 9.0, and 10.0 with relative activities of 62, 100, 82, 78, 65, 35, and 20%, respectively); Bacillus amyloliquefaciens [Gangadharan 2009]
- 4-11 (activity range, profile overview); Geobacillus sp. 4j [Jiang 2015]
- 4-12 (over 50% of maximal activity within this range, profile overview); Tepidimonas fonticaldi [Allala 2019]
- 4-5 (drastic decrease in activity at pH 4.0); Eleusine coracana [Nirmala 2003]
- 4-5.5 (the enzyme shows activity higher than 80% in the range pH 4.0 to 5.5); Hyphopichia burtonii [Takeuchi 2006]
- 4-6.75; Dermatophagoides farinae, Tyroborus lini, Tyrophagus putrescentiae, Aleuroglyphus ovatus, Acarus siro, Chortoglyphus arcuatus, Carpoglyphus lactis, Caloglyphus redickorzevi, Lepidoglyphus destructor [Erban 2009]
- 4-6.8 (pH 4.0: 29% of maximal activity, pH 6.8: 23% of maximal activity); Saccharomycopsis fibuligera [Gogoi 1987]
- 4-7 (about 35% of maximal activity at pH 4.0 and at pH 7.0); Thermomyces lanuginosus [Jensen 1992]
- 4-8 (free enzyme, pH 4: ca. 5% relative activity, pH 8.0: ca. 12% relative activity, pH-optimum: 5.5); Bacillus licheniformis [Tee 2009]
- 4-8 (pH 4.0: about 30% of maximal activity, pH 8.0: about 40% of maximal activity); Hyphopichia burtonii [Moulin 1978]
- 4-8 (pH 4.0: about 60% of maximal activity, pH 8.0: about 50% of maximal activity); Vigna radiata [Tripathi 2007]
- 4-9; Bacillus mojavensis, Carthamus tinctorius, Bacillus sp. (in: Bacteria) [Hmidet 2010, Ben Elarbi 2009, Asoodeh 2010]
- 4-9 (30% of maxial activity at pH 4.0 and pH 9.0, profile overview); Ruminococcus bromii [Jung 2019]
- 4-9 (40% relative activity at pH 4, above 90% relative activity at pH 9.0. The fluorescence intensity increases with a shift in pH from neutral to acidic range while it decreases with increasing pH. With the pH change from neutral to basic, there is no significant change in the alpha-helix content. This is in accordance with the enzyme activity that changes marginally. The enzyme activity decreases with the lowering of pH, and the highest activity is recorded at pH 8.0. Only a slight decline in activity is seen with further increase in pH); Geobacillus thermoleovorans [Uma Maheswar Rao 2008]
- 4-9 (Amy I, pH 4: ca. 30% relative activity, pH 9: ca. 40% relative activity); Eisenia fetida [Ueda 2008]
- 4-9 (AmyUS100 and mutant M197A enzyme); Geobacillus stearothermophilus [Khemakhem 2009]
- 4-9 (activity range, about 84% and 63% of maximal activity at pH 5.0 and pH 9.0, respectively, 11% at pH 10.0); Bacillus mojavensis [Hmidet 2010]
- 4-9 (ativity range); Laceyella sacchari [Shukla 2015]
- 4-9 (less than 10% relative activity at pH 4, and around 10% at pH 9); Thermococcus sp. [Wang 2008]
- 4-9 (pH 4.0: about 30% of maximal activity, pH 9.0: about 30% of maximal activity, substrate: soluble starch); Ruminococcus bromii [Jung 2019]
- 4.2-6.7 (pH 4.2: about 70% of maximal activity, pH 6.7: about 35% of maximal activity); Morimus funereus [Dojnov 2008]
- 4.5-11 (the enzyme retains 80% of its original activity over a broad range of pH 4.511.0 at 40°C for 60 min); Bacillus sp. (in: Bacteria) [Liu 2007]
- 4.5-7 (pH 4.5: about 35% of maximal activity, pH 7.0: about 45% of maximal activity); Callosobruchus chinensis [Podoler 1971]
- 4.5-7 (pH 4.5: about 75% of maximal activity, pH 7.0: about 55% of maximal activity); Thermococcus hydrothermalis [Leveque 2000]
- 4.5-8 (approx. 45% of maximal activity at pH 4.5, approx. 30% of maximal activity at pH 8.0); Mycothermus thermophilus [Aquino 2003a]
- 4.5-8 (first and second use of immobilzed enzyme, first use: pH 4.5 ca. with 4% relative activity, pH 8.0 with ca. 25% relative activity, second use: pH 4.5 with ca. 22% relative activity, pH 8.0 with ca. 11% relative activity, pH-optimum: 6.0); Bacillus licheniformis [Tee 2009]
- 4.5-8 (pH 4.5: about 40% of maximal activity, pH 8.0: about 30% of maximal activity); Aspergillus niger [Toledo 2007]
- 4.5-8 (pH 4.5: about 40% of maximal activity, pH 8.0: about 40% of maximal activity); Pyrococcus sp. [Tachibana 1996]
- 4.5-8.5 (50% of maximal activity at pH 4.5 and pH 8.5); Vibrio sp. [Najafi 2005a]
- 4.5-8.5 (over 60% of maximal activity within this range); Trichoderma pseudokoningii [Abdulaal 2018]
- 4.5-9.5 (activity range, profile overview); Thermomyces dupontii [Wang 2019]
- 4.5-9.8 (pH 4.5: about 30% of maximal activity, pH 9.8: about 40% of maximal activity); Bacillus sp. (in: Bacteria) [Igarashi 1998]
- 4.7-7 (80% activity or more between pH 4.7 and pH 7.0); Pyrococcus furiosus [Dong 1997]
- 4.8-6 (high activity within this range); Alphitobius diaperinus [Cruz 2018]
- 5-10 (native ABA at 37°C, approx. 30% of maximal activity at pH 5.0, approx. 90% of maximal activity at pH 10.0); Bacillus sp. (in: Bacteria) [Tull 2001]
- 5-10 (pH 5.0: about 85% of maximal activity, pH 10.0: about 20% of maximal activity); Bacillus licheniformis [Morgan 1981]
- 5-10 (recombinant ABA at 37°C, approx. 30% of maximal activity at pH 5.0, approx. 30% of maximal activity at pH 10.0); Bacillus sp. (in: Bacteria) [Tull 2001]
- 5-10 (recombinant deglycosylated ABA at 37°C, approx. 50% of maximal activity at pH 5.0, approx. 30% of maximal activity at pH 10.0); Bacillus sp. (in: Bacteria) [Tull 2001]
- 5-11 (activity range, profile overview. Over 80% of maximal activity at pH 6.5-8.0); Anoxybacillus sp. AH1 [Acer 2016]
- 5-11 (pH 5: ca. 50% relative activity, pH 11: below ca. 60% relative activity); Tecia solanivora [Valencia-Jimenez 2008b]
- 5-7 (Amy II, pH 5.0: ca. 50% relative activity, pH 7.0: ca. 40% relative activity); Eisenia fetida [Ueda 2008]
- 5-7 (active in the range); Bacillus subtilis [Nagarajan 2006]
- 5-7 (activity determined); Bacillus subtilis [Cho 2007]
- 5-7 (pH 5.0: about 70% of maximal activity, pH 7.0: about 90% of maximal activity, wild-type enzyme); Bacillus subtilis [Liu 2008a]
- 5-7.5 (pH 5.0: about 60% of maximal activity, pH 7.5: about 50% of maximal activity); Streptomyces megasporus [Dey 1999]
- 5-8 (about 45% of maximal activity at pH 5.0 and at pH 8.0); Ruminobacter amylophilus [McWethy 1977]
- 5-8 (pH 5.0: about 35% of maximal activity, pH 8.0: about 30% of maximal activity); Thermomonospora vulgaris [Allam 1975]
- 5-8 (pH 5.0: about 65% of maximal activity, pH 8.0: about 55% of maximal activity); Bacillus subtilis [Takasaki 1985]
- 5-8 (pH 5.0: about 80% of maximal activity, pH 8.0: about 50% of maximal activity, AmyD); Aspergillus niger [van der Kaaij 2007]
- 5-8.5; Thermotoga neapolitana [Park 2010]
- 5-8.5 (approx. 50% of maximal activity at pH 5.5 and pH 8.0); Gracilibacillus dipsosauri [Deutch 2002]
- 5-9 (82 and 72% of maximal activity at pH 5.0 and pH 9.0, respectively); Streptomyces fragilis [Nithya 2017]
- 5-9 (over 80% of maximal activity within this range for free and immobilized enzyme); Laceyella sacchari [Shukla 2016]

References:
[De Mot 1987] De Mot, R.; Verachtert, H. Purification and characterization of extracellular alpha-amylase and glucoamylase from the yeast Candida antarctica CBS 6678 (1987), Eur. J. Biochem., 164, 643-654.
[Ohno 1992] Ohno, N.; Ijuin, T.; Song, S.; Uchiyama, S.; Shinoyama, H.; Ando, A.; Fujii, T. Purification and Properties of Amylases Extracellularly Produced by an Imperfect Fungus, Fusidium sp. BX-1 in a Glycerol Medium. (1992), Biosci. Biotechnol. Biochem., 56, 465-471.
[Gogoi 1987] Gogoi, B.K.; Bezbaruah, R.L.; Pillai, K.R.; Baruah, J.N. Production, purification and characterization of an alpha-amylase produced by Saccharomycopsis fibuligera (1987), J. Appl. Bacteriol., 63, 373-379.
[Tanaka 1987] Tanaka, T.; Ishimoto, E.; Shimomura, Y.; Taniguchi, M.; Oi, S. Purification and some properties of raw starch-binding amylase of Clostridium butyricum T-7 isolated from mesophilic methane sludge (1987), Agric. Biol. Chem., 51, 399-405.
[Kanno 1986] Kanno, M. A Bacillus acidocaldarius alpha-amylase that is highly stable to heat under acidic conditions (1986), Agric. Biol. Chem., 50, 23-31.
[Takasaki 1985] Takasaki, Y. An amylase producing maltotriose from Bacillus subtilis (1985), Agric. Biol. Chem., 49, 1091-1097.
[Shimizu 1978] Shimizu, M.; Kanno, M.; Tamura, M.; Suekane, M. Purification and some properties of a novel alpha-amylase produced by a strain of Thermoactinomyces vulgaris (1978), Agric. Biol. Chem., 42, 1681-1688.
[Krishnan 1983] Krishnan, T.; Chandra, A.K. Purification and characterization of alpha-amylase from Bacillus licheniformis CUMC305 (1983), Appl. Environ. Microbiol., 46, 430-437.
[Kindle 1983] Kindle, K.L. Characterization and production of thermostable alpha-amylase (1983), Appl. Biochem. Biotechnol., 8, 153-170.
[Kekos 1983] Kekos, D.; Macris, B.J. Production and characterization of amylase from Calvatia gigantea (1983), Appl. Environ. Microbiol., 45, 935-941.
[Zenin 1983] Zenin, C.T.; Park, Y.K. Purification and characterization of acid alpha-amylase from Paecilomyces sp. (1983), J. Ferment. Technol., 61, 109-112.
[Uchino 1982] Uchino, F. A thermostable and unusually acidophilic amylase produced by a thermophilic acidophilic Bacillus sp. (1982), Agric. Biol. Chem., 46, 7-13.
[Morgan 1981] Morgan, F.J.; Priest, F.G. Characterization of a thermostable alpha-amylase from Bacillus licheniformis NCIB 6343 (1981), J. Appl. Bacteriol., 50, 107-114.
[Medda 1980] Medda, S.; Chandra, A.K. New strains of Bacillus licheniformis and Bacillus coagulans producing thermostable alpha-amylase active at alkaline pH (1980), J. Appl. Bacteriol., 48, 47-58.
[Moulin 1978] Moulin, G.; Glazy, P. Etude de l'alpha amylase de la paroi de Pichia burtonii Boidin (1978), Z. Allg. Mikrobiol., 18, 269-274.
[McWethy 1977] McWethy, S.J.; Hartman, P.A. Purification and some properties of an extracellular alpha-amylase from Bacteroides amylophilus (1977), J. Bacteriol., 129, 1537-1544.
[Allam 1975] Allam, A.M.; Hussein, A.M.; Ragab, A.M. Amylase of the thermophilic actinomycete Thermomonospora vulgaris (1975), Z. Allg. Mikrobiol., 15, 393-398.
[Jorgensen 1997] Jorgensen, S.; Vorgias, C.E.; Antranikian G. Cloning, sequencing, characterization, and expression of an extracellular alpha-amylase from the hyperthermophilic archaeon Pyrococcus furiosus in Escherichia coli and Bacillus subtilis (1997), J. Biol. Chem., 272, 16335-16342.
[Igarashi 1998] Igarashi, K.; Hatada, Y.; Hagihara, H.; Saeki, K.; Takaiwa, M.; Uemura, T.; Ara, K.; Ozaki, K.; Kawai, S.; Kobayashi, T.; Ito, S. Enzymatic properties of a novel liquefying alpha-amylase from an alkaliphilic Bacillus isolate and entire nucleotide and amino acid sequences (1998), Appl. Environ. Microbiol., 64, 3282-3289.
[Schwermann 1994] Schwermann, B.; Pfau, K.; Liliensiek, B.; Schleyer, M.; Fischer, T.; Bakker, E.P. Purification, properties and structural aspects of a thermoacidophilic alpha-amylase from Alicyclobacillus acidocaldarius ATCC 27009. Insight into acidostability of proteins (1994), Eur. J. Biochem., 226, 981-991.
[Podoler 1971] Podoler, H.; Applebaum, S.W. The alpha-amylase of the beetle Callosobruchus chinensis. Properties (1971), Biochem. J., 121, 321-325.
[Minoda 1968] Minoda, Y.; Koyano, T.; Arai, M.; Yamada, K. Acid-stable alpha-amylase of black aspergilli. Part II. Some general properties (1968), Agric. Biol. Chem., 32, 104-109.
[Dey 1999] Dey, S.; Agarwal, S.O. Characterization of a thermostable alpha-amylase from a thermophilic Streptomyces megasporus strain SD12 (1999), Indian J. Biochem. Biophys., 36, 150-157.
[Ikawa 1998] Ikawa, K.; Araki, H.; Tsujino, Y.; Hayashi, Y.; Igarashi, K.; Hatada, Y.; Hagihara, H.; Ozawa, T.; Ozaki, K.; Kobayashi, T.; Ito, S. Hyperexpression of the gene for a Bacillus alpha-amylase in Bacillus subtilis cells: enzymatic properties and crystallization of the recombinant enzyme (1998), Biosci. Biotechnol. Biochem., 62, 1720-1725.
[Jensen 1992] Jensen, B.; Olsen, J. Physicochemical properties of a purified alpha-amylase from the thermophilic fungus Thermomyces lanuginosus (1992), Enzyme Microb. Technol., 14, 112-116.
[Zoltowska 2001] Zoltowska, K. Purification and characterization of alpha-amylases from the intestine and muscle of Ascaris suum (Nematoda) (2001), Acta Biochim. Pol., 48, 763-774.
[Rodriguez Sanoja 2000] Rodriguez Sanoja, R.; Morlon-Guyot, J.; Jore, J.; Pintado, J.; Juge, N.; Guyot, J.P. Comparative characterization of complete and truncated forms of Lactobacillus amylovorus alpha-amylase and role of the C-terminal direct repeats in raw-starch binding (2000), Appl. Environ. Microbiol., 66, 3350-3356.
[Hagihara 2001] Hagihara, H.; Igarashi, K.; Hayashi, Y.; Endo, K.; Ikawa-Kitayama, K.; Ozaki, K.; Kawai, S.; Ito, S. Novel alpha-amylase that is highly resistant to chelating reagents and chemical oxidants from the alkaliphilic Bacillus isolate KSM-K38 (2001), Appl. Environ. Microbiol., 67, 1744-1750.
[Aquino 2003a] Aquino, A.C.; Jorge, J.A.; Terenzi, H.F.; Polizeli, M.L. Studies on a thermostable alpha-amylase from the thermophilic fungus Scytalidium thermophilum (2003), Appl. Microbiol. Biotechnol., 61, 323-328.
[Aguilar 2000] Aguilar, G.; Morlon-Guyot, J.; Trejo-Aguilar, B.; Guyot, J.P. Purification and characterization of an extracellular alpha-amylase produced by Lactobacillus manihotivorans LMG 18010, an amylolytic lactic acid bacterium (2000), Enzyme Microb. Technol., 27, 406-413.
[Deutch 2002] Deutch, C.E. Characterization of a salt-tolerant extracellular alpha-amylase from Bacillus dipsosauri (2002), Lett. Appl. Microbiol., 35, 78-84.
[Ranwala 2000] Ranwala, A.P.; Miller, W.B. Purification and characterization of an endoamylase from tulip (Tulipa gesneriana) bulbs (2000), Physiol. Plant., 109, 388-395.
[Nirmala 2003] Nirmala, M.; Muralikrishna, G. Three alpha-amylases from malted finger millet (Ragi, Eleusine coracana, Indaf-15) - purification and partial characterization (2003), Phytochemistry, 62, 21-30.
[Tull 2001] Tull, D.; Gottschalk, T.E.; Svendsen, I.; Kramhoft, B.; Phillipson, B.A.; Bisgard-Frantzen, H.; Olsen, O.; Svensson, B. Extensive N-glycosylation reduces the thermal stability of a recombinant alkalophilic Bacillus alpha-amylase produced in Pichia pastoris (2001), Protein Expr. Purif., 21, 13-23.
[Ballschmiter 2006] Ballschmiter, M.; Fuetterer, O.; Liebl, W. Identification and characterization of a novel intracellular alkaline alpha-amylase from the hyperthermophilic bacterium Thermotoga maritima MSB8 (2006), Appl. Environ. Microbiol., 72, 2206-2211.
[Das 2004] Das, K.; Doley, R.; Mukherjee, A.K. Purification and biochemical characterization of a thermostable, alkaliphilic, extracellular alpha-amylase from Bacillus subtilis DM-03, a strain isolated from the traditional fermented food of India (2004), Biotechnol. Appl. Biochem., 40, 291-298.
[Najafi 2005a] Najafi, M.F.; Kembhavi, A. One step purification and characterization of an extracellular alpha-amylase from marine Vibrio sp. (2005), Enzyme Microb. Technol., 36, 535-539.
[Demirkan 2005] Demirkan, E.S.; Mikami, B.; Adachi, M.; Higasa, T.; Utsumi, S. alpha-Amylase from B. amyloliquefaciens: purification, characterization, raw starch degradation and expression in E. coli (2005), Process Biochem., 40, 2629-2636.
[Nagarajan 2006] Nagarajan, D.R.; Rajagopalan, G.; Krishnan, C. Purification and characterization of a maltooligosaccharide-forming alpha-amylase from a new Bacillus subtilis KCC103 (2006), Appl. Microbiol. Biotechnol., 73, 591-597.
[Liu 2008a] Liu, Y.H.; Lu, F.P.; Li, Y.; Yin, X.B.; Wang, Y.; Gao, C. Characterisation of mutagenised acid-resistant alpha-amylase expressed in Bacillus subtilis WB600 (2008), Appl. Microbiol. Biotechnol., 78, 85-94.
[Liu 2007] Liu, X.D.; Xu, Y. A novel raw starch digesting alpha-amylase from a newly isolated Bacillus sp. YX-1: Purification and characterization (2007), Biores. Technol., 99, 4315-4320.
[Takeuchi 2006] Takeuchi, A.; Shimizu-Ibuka, A.; Nishiyama, Y.; Mura, K.; Okada, S.; Tokue, C.; Arai, S. Purification and characterization of an alpha-amylase of Pichia burtonii isolated from the traditional starter "murcha" in Nepal (2006), Biosci. Biotechnol. Biochem., 70, 3019-3024.
[Wang 2006] Wang, N.; Zhang, Y.; Wang, Q.; Liu, J.; Wang, H.; Xue, Y.; Ma, Y. Gene cloning and characterization of a novel alpha-amylase from alkaliphilic Alkalimonas amylolytica (2006), Biotechnol. J., 1, 1258-1265.
[Dojnov 2008] Dojnov, B.; Bozic, N.; Nenadovic, V.; Ivanovic, J.; Vujcic, Z. Purification and properties of midgut alpha-amylase isolated from Morimus funereus (Coleoptera: Cerambycidae) larvae (2008), Comp. Biochem. Physiol. B, 149, 153-160.
[Toledo 2007] Toledo, A.L.; Severo, J.B.; Souza, R.R.; Campos, E.S.; Santana, J.C.; Tambourgi, E.B. Purification by expanded bed adsorption and characterization of alpha-amylase FORILASE NTL from A. niger (2007), J. Chromatogr. B, 846, 51-56.
[Babacan 2007] Babacan, S.; Rand, A.G. Characterization of honey amylase (2007), J. Food Sci., 72, C050-C055.
[Cho 2007] Cho, M.H.; Park, S.E.; Lee, M.H.; Ha, S.J.; Kim, H.Y.; Kim, M.J.; Lee, S.J.; Madsen, S.M.; Park, C.S. Extracellular secretion of a maltogenic amylase from Lactobacillus gasseri ATCC33323 in Lactococcus lactis MG1363 and its application on the production of branched maltooligosaccharides (2007), J. Microbiol. Biotechnol., 17, 1521-1526.
[van der Kaaij 2007] van der Kaaij, R.M.; Janecek, S.; van der Maarel, M.J.; Dijkhuizen, L. Phylogenetic and biochemical characterization of a novel cluster of intracellular fungal alpha-amylase enzymes (2007), Microbiology, 153, 4003-4015.
[Tripathi 2007] Tripathi, P.; Lo Leggio, L.; Mansfeld, J.; Ulbrich-Hofmann, R.; Kayastha, A.M. alpha-Amylase from mung beans (Vigna radiata) - correlation of biochemical properties and tertiary structure by homology modelling (2007), Phytochemistry, 68, 1623-1631.
[Uma Maheswar Rao 2008] Uma Maheswar Rao, J.L.; Satyanarayana, T. Biophysical and biochemical characterization of a hyperthermostable and Ca2+ -independent alpha-amylase of an extreme thermophile Geobacillus thermoleovorans (2008), Appl. Biochem. Biotechnol., 150, 205-219.
[Gangadharan 2009] Gangadharan, D.; Nampoothiri, K.M.; Sivaramakrishnan, S.; Pandey, A. Biochemical characterization of raw-starch-digesting alpha amylase purified from Bacillus amyloliquefaciens (2009), Appl. Biochem. Biotechnol., 158, 653-662.
[Wang 2008] Wang, S.; Lu, Z.; Lu, M.; Qin, S.; Liu, H.; Deng, X.; Lin, Q.; Chen, J. Identification of archaeon-producing hyperthermophilic alpha-amylase and characterization of the alpha-amylase (2008), Appl. Microbiol. Biotechnol., 80, 605-614.
[Khemakhem 2009] Khemakhem, B.; Ali, M.B.; Aghajari, N.; Juy, M.; Haser, R.; Bejar, S. Engineering of the alpha-amylase from Geobacillus stearothermophilus US100 for detergent incorporation (2009), Biotechnol. Bioeng., 102, 380-389.
[Tee 2009] Tee, B.L.; Kaletunc, G. Immobilization of a thermostable alpha-amylase by covalent binding to an alginate matrix increases high temperature usability (2009), Biotechnol. Prog., 25, 436-445.
[Valencia-Jimenez 2008b] Valencia-Jimenez, A.; Arboleda, J.W.; Lopez Avila, A.; Grossi-de-Sa, M.F. Digestive alpha-amylases from Tecia solanivora larvae (Lepidoptera: Gelechiidae): response to pH, temperature and plant amylase inhibitors (2008), Bull. Entomol. Res., 98, 575-579.
[Ueda 2008] Ueda, M.; Asano, T.; Nakazawa, M.; Miyatake, K.; Inouye, K. Purification and characterization of novel raw-starch-digesting and cold-adapted alpha-amylases from Eisenia foetida (2008), Comp. Biochem. Physiol. B, 150, 125-130.
[Nikapitiya 2009] Nikapitiya, C.; Oh, C.; Whang, I.; Kim, C.G.; Lee, Y.H.; Kim, S.J.; Lee, J. Molecular characterization, gene expression analysis and biochemical properties of alpha-amylase from the disk abalone, Haliotis discus discus (2009), Comp. Biochem. Physiol. B, 152, 271-281.
[Syed 2009] Syed, D.G.; Agasar, D.; Pandey, A. Production and partial purification of alpha-amylase from a novel isolate Streptomyces gulbargensis (2009), J. Ind. Microbiol. Biotechnol., 36, 189-194.
[Ben Abdelmalek-Khedher 2008] Ben Abdelmalek-Khedher, I.; Urdaci, M.C.; Limam, F.; Schmitter, J.M.; Marzouki, M.N.; Bressollier, P. Purification, characterization, and partial primary sequence of a major-maltotriose-producing alpha-amylase, ScAmy43, from Sclerotinia sclerotiorum (2008), J. Microbiol. Biotechnol., 18, 1555-1563.
[Tan 2008] Tan, T.C.; Mijts, B.N.; Swaminathan, K.; Patel, B.K.; Divne, C. Crystal structure of the polyextremophilic alpha-amylase AmyB from Halothermothrix orenii: details of a productive enzyme-substrate complex and an N-domain with a role in binding raw starch (2008), J. Mol. Biol., 378, 852-870.
[Rao 2009] Rao, J.L.; Satyanarayana, T. Hyperthermostable, Ca(2+)-independent, and high maltose-forming alpha-amylase production by an extreme thermophile Geobacillus thermoleovorans: Whole cell immobilization (2009), Appl. Biochem. Biotechnol., 159, 464-477.
[Hmidet 2010] Hmidet, N.; Maalej, H.; Haddar, A.; Nasri, M. A Novel alpha-amylase from Bacillus mojavensis A21: Purification and biochemical characterization (2010), Appl. Biochem. Biotechnol., 162, 1018-1030.
[Park 2010] Park, K.M.; Jun, S.Y.; Choi, K.H.; Park, K.H.; Park, C.S.; Cha, J. Characterization of an exo-acting intracellular alpha-amylase from the hyperthermophilic bacterium Thermotoga neapolitana (2010), Appl. Microbiol. Biotechnol., 86, 555-566.
[Ben Elarbi 2009] Ben Elarbi, M.; Khemiri, H.; Jridi, T.; Ben Hamida, J. Purification and characterization of alpha-amylase from safflower (Carthamus tinctorius L.) germinating seeds (2009), C. R. Biol., 332, 426-432.
[Yezdani 2010] Yezdani, E.; Sendi, J.J.; Zibaee, A.; Ghadamyari, M. Enzymatic properties of alpha-amylase in the midgut and the salivary glands of mulberry moth, Glyphodes pyloalis Walker (Lepidoptera: Pyralidae) (2010), C. R. Biol., 333, 17-22.
[Pytelkova 2009] Pytelkova, J.; Hubert, J.; Lepsik, M.; Sobotnik, J.; Sindelka, R.; Krizkova, I.; Horn, M.; Mares, M. Digestive alpha-amylases of the flour moth Ephestia kuehniella--adaptation to alkaline environment and plant inhibitors (2009), FEBS J., 276, 3531-3546.
[Asoodeh 2010] Asoodeh, A.; Chamani, J.; Lagzian, M. A novel thermostable, acidophilic alpha-amylase from a new thermophilic Bacillus sp. Ferdowsicous isolated from Ferdows hot mineral spring in Iran: Purification and biochemical characterization (2010), Int. J. Biol. Macromol., 46, 289-297.
[Erban 2009] Erban, T.; Erbanova, M.; Nesvorna, M.; Hubert, J. The importance of starch and sucrose digestion in nutritive biology of synanthropic acaridid mites: alpha-amylases and alpha-glucosidases are suitable targets for inhibitor-based strategies of mite control (2009), Arch. Insect Biochem. Physiol., 71, 139-158.
[Galdino 2011] Galdino, A.S.; Silva, R.N.; Lottermann, M.T.; Alvares, A.C.; de Moraes, L.M.; Torres, F.A.; de Freitas, S.M.; Ulhoa, C.J. Biochemical and structural characterization of Amy1: an alpha-amylase from Cryptococcus flavus expressed in Saccharomyces cerevisiae (2011), Enzyme Res., 2011, 157294.
[Chi 2010] Chi, M.C.; Chen, Y.H.; Wu, T.J.; Lo, H.F.; Lin, L.L. Engineering of a truncated alpha-amylase of Bacillus sp. strain TS-23 for the simultaneous improvement of thermal and oxidative stabilities (2010), J. Biosci. Bioeng., 109, 531-538.
[Wasko 2010] Wasko, A.; Polak-Berecka, M.; Targonski, Z. A new protein of alpha-amylase activity from Lactococcus lactis (2010), J. Microbiol. Biotechnol., 20, 1307-1313.
[Priyadharshini 2010b] Priyadharshini, R.; Manoharan, S.; Hemalatha, D.; Gunasekaran, P. Repeated random mutagenesis of alpha-amylase from Bacillus licheniformis for improved pH performance (2010), J. Microbiol. Biotechnol., 20, 1696-1701.
[Hostinova 2010] Hostinova, E.; Janecek, S.; Gasperik, J. Gene sequence, bioinformatics and enzymatic characterization of alpha-amylase from Saccharomycopsis fibuligera KZ (2010), Protein J., 29, 355-364.
[Dong 1997] Dong, G.; Vieille, C.; Savchenko, A.; Zeikus, J. Cloning, sequencing, and expression of the gene encoding extracellular alpha-amylase from Pyrococcus furiosus and biochemical characterization of the recombinant enzyme (1997), Appl. Environ. Microbiol., 63, 3569-3576.
[Tachibana 1996] Tachibana, Y.; Mendez Leclerre, M.; Fujiwara, S.; Takagi, M.; Imanaka, T. Cloning and expression of the alpha-amylase gene from the hyperthermophilic archaeon Pyrococcus sp. KOD 1, and characterization of the enzyme (1996), J. Ferment. Bioeng., 82, 224-232.
[Leveque 2000] Leveque, E.; Haye, B.; Belarbi, A. Cloning and expression of an alpha-amylase encoding gene from the hyperthermophilic archaebacterium Thermococcus hydrothermalis and biochemical characterisation of the recombinant enzyme (2000), FEMS Microbiol. Lett., 186, 67-71.
[Moshfegh 2013] Moshfegh, M.; Shahverdi, A.R.; Zarrini, G.; Faramarzi, M.A. Biochemical characterization of an extracellular polyextremophilic alpha-amylase from the halophilic archaeon Halorubrum xinjiangense (2013), Extremophiles, 17, 677-687.
[Vester 2015] Vester, J.; Glaring, M.; Stougaard, P. An exceptionally cold-adapted alpha-amylase from a metagenomic library of a cold and alkaline environment (2015), Appl. Microbiol. Biotechnol., 99, 717-727.
[Yang 2013] Yang, G.; Yang, G.; Aprile, L.; Turturo, V.; Pucciarelli, S.; Pucciarelli, S.; Miceli, C. Characterization and comparative analysis of psychrophilic and mesophilic alpha-amylases from Euplotes species: a contribution to the understanding of enzyme thermal adaptation (2013), Biochem. Biophys. Res. Commun., 438, 715-720.
[Choi KH 2015] Choi KH, Cha J. Membrane-bound amylopullulanase is essential for starch metabolism of Sulfolobus acidocaldarius DSM639 (2015), Extremophiles, 19, 909-920.
[Hameed 2017] Hameed, U.; Price, I.; Ikram-Ul-Ha, I.; Ke, A.; Wilson, D.; Mirza, O. Functional characterization and crystal structure of thermostable amylase from Thermotoga petrophila, reveals high thermostability and an unusual form of dimerization (2017), Biochim. Biophys. Acta, 1865, 1237-1245 .
[Nithya 2017] Nithya, K.; Muthukumar, C.; Kadaikunnan, S.; Alharbi, N.S.; Khaled, J.M.; Dhanasekaran, D. Purification, characterization, and statistical optimization of a thermostable alpha-amylase from desert actinobacterium Streptomyces fragilis DA7-7 (2017), 3 Biotech, 7, 350 .
[Karim 2018] Karim, K.M.R.; Husaini, A.; Sing, N.N.; Sinang, F.M.; Roslan, H.A.; Hussain, H. Purification of an alpha amylase from Aspergillus flavus NSH9 and molecular characterization of its nucleotide gene sequence (2018), 3 Biotech, 8, 204 .
[Kim 2017] Kim, S.M.; Park, H.; Choi, J.I. Cloning and characterization of cold-adapted alpha-amylase from antarctic Arthrobacter agilis (2017), Appl. Biochem. Biotechnol., 181, 1048-1059 .
[Bhanja Dey 2015] Bhanja Dey, T.; Banerjee, R. Purification, biochemical characterization and application of alpha-amylase produced by Aspergillus oryzae IFO-30103 (2015), Biocatal. Agricult. Biotechnol., 4, 83-90 .
[Abdulaal 2018] Abdulaal, W.H. Purification and characterization of alpha-amylase from Trichoderma pseudokoningii (2018), BMC Biochem., 19, 4 .
[Dou 2018] Dou, S.; Chi, N.; Zhou, X.; Zhang, Q.; Pang, F.; Xiu, Z. Molecular cloning, expression, and biochemical characterization of a novel cold-active alpha-amylase from Bacillus sp. dsh19-1 (2018), Extremophiles, 22, 739-749 .
[Acer 2016] Acer, O.e.; Bekler, F.M.; Pirinccioglu, H.; Gueven, R.G.; Gueven, K. Purification and characterization of thermostable and detergent-stable alpha-amylase from Anoxybacillus sp. AH1 (2016), Food Technol. Biotechnol., 54, 70-77 .
[Parashar 2017] Parashar, D.; Satyanarayana, T. Production of chimeric acidic alpha-amylase by the recombinant Pichia pastoris and its applications (2017), Front. Microbiol., 8, 493 .
[Wu 2018] Wu, X.; Wang, Y.; Tong, B.; Chen, X.; Chen, J. Purification and biochemical characterization of a thermostable and acid-stable alpha-amylase from Bacillus licheniformis B4-423 (2018), Int. J. Biol. Macromol., 109, 329-337 .
[Sudan 2018] Sudan, S.K.; Kumar, N.; Kaur, I.; Sahni, G. Production, purification and characterization of raw starch hydrolyzing thermostable acidic alpha-amylase from hot springs, India (2018), Int. J. Biol. Macromol., 117, 831-839 .
[Wang 2019] Wang, Y.C.; Zhao, N.; Ma, J.W.; Liu, J.; Yan, Q.J.; Jiang, Z.Q. High-level expression of a novel alpha-amylase from Thermomyces dupontii in Pichia pastoris and its application in maltose syrup production (2019), Int. J. Biol. Macromol., 127, 683-692 .
[Jung 2019] Jung, J.H.; An, Y.K.; Son, S.Y.; Jeong, S.Y.; Seo, D.H.; Kim, M.K.; Park, C.S. Characterization of a novel extracellular alpha-amylase from Ruminococcus bromii ATCC 27255 with neopullulanase-like activity (2019), Int. J. Biol. Macromol., 130, 605-614 .
[Allala 2019] Allala, F.; Bouacem, K.; Boucherba, N.; Azzouz, Z.; Mechri, S.; Sahnoun, M.; Benallaoua, S.; Hacene, H.; Jaouadi, B.; Bouanane-Darenfed, A. Purification, biochemical, and molecular characterization of a novel extracellular thermostable and alkaline alpha-amylase from Tepidimonas fonticaldi strain HB23 (2019), Int. J. Biol. Macromol., 132, 558-574 .
[Homaei 2016] Homaei, A.; Ghanbarzadeh, M.; Monsef, F. Biochemical features and kinetic properties of alpha-amylases from marine organisms (2016), Int. J. Biol. Macromol., 83, 306-314 .
[Shukla 2016] Shukla, R.J.; Singh, S.P. Structural and catalytic properties of immobilized alpha-amylase from Laceyella sacchari TSI-2 (2016), Int. J. Biol. Macromol., 85, 208-216 .
[Santorelli 2016] Santorelli, M.; Maurelli, L.; Pocsfalvi, G.; Fiume, I.; Squillaci, G.; La Cara, F.; Del Monaco, G.; Morana, A. Isolation and characterisation of a novel alpha-amylase from the extreme haloarchaeon Haloterrigena turkmenica (2016), Int. J. Biol. Macromol., 92, 174-184 .
[Lee 2016] Lee, H.W.; Jeon, H.Y.; Choi, H.J.; Kim, N.R.; Choung, W.J.; Koo, Y.S.; Ko, D.S.; You, S.; Shim, J.H. Characterization and application of BiLA, a psychrophilic alpha-amylase from Bifidobacterium longum (2016), J. Agric. Food Chem., 64, 2709-2718 .
[Roohi 2018] Roohi, A.; Kuddus, M. Strain improvement studies on Microbacterium foliorum GA2 for production of alpha-amylase in solid state fermentation Biochemical characteristics and wash performance analysis at low temperatures (2018), J. Gen. Appl. Microbiol., 63, 347-354 .
[Parashar 2016] Parashar, D.; Satyanarayana, T. A chimeric alpha-amylase engineered from Bacillus acidicola and Geobacillus thermoleovorans with improved thermostability and catalytic efficiency (2016), J. Ind. Microbiol. Biotechnol., 43, 473-484 .
[Abdullah 2015] Abdullah, R.; Ikram-Ul-Ha, I. Purification and characterisation of alpha-amylase produced by mutant strain of Aspergillus oryzae EMS-18 (2015), Nat. Prod. Res., 29, 710-716 .
[Cruz 2018] Cruz, W.O.; Sinhori, G.G.C.; de Lima, C.A.R.; Pontes, E.G. Biochemical properties of alpha-amylase from midgut of Alphitobius diaperinus (Panzer) (Coleoptera Tenebrionidae) larvae (2018), Neotrop. Entomol., 47, 698-708 .
[Shukla 2015] Shukla, R.; Singh, S. Characteristics and thermodynamics of alpha-amylase from thermophilic actinobacterium, Laceyella sacchari TSI-2 (2015), Process Biochem., 50, 2128-2136 .
[Jiang 2015] Jiang, T.; Cai, M.; Huang, M.; He, H.; Lu, J.; Zhou, X.; Zhang, Y. Characterization of a thermostable raw-starch hydrolyzing alpha-amylase from deep-sea thermophile Geobacillus sp. (2015), Protein Expr. Purif., 114, 15-22 .
[Liao 2019] Liao, S.M.; Liang, G.; Zhu, J.; Lu, B.; Peng, L.X.; Wang, Q.Y.; Wei, Y.T.; Zhou, G.P.; Huang, R.B. Influence of calcium ions on the thermal characteristics of alpha-amylase from thermophilic Anoxybacillus sp. GXS-BL (2019), Protein Pept. Lett., 26, 148-157 .